Organism: Homo sapiens
EC: 6.3.5.4

Reactions catalysed
Adenosine triphosphate + L-Aspartic acid + L-Glutamine + Water <=> Adenosine monophosphate + Pyrophosphate + L-Asparagine + L-Glutamic acid

Enzyme or complex: Asparagine synthetase [glutamine-hydrolyzing] (ASNS, UniProt P08243)